# L-tyrosine,[reduced NADPH-hemoprotein reductase]:oxygen oxidoreductase (N-hydroxylating)
KEGG reaction R10671

Equation
L-Tyrosine + 2 Oxygen + 2 [Reduced NADPH---hemoprotein reductase] <=> (E)-4-Hydroxyphenylacetaldehyde oxime + 2 [Oxidized NADPH---hemoprotein reductase] + 3 H2O + CO2

Compounds
- H2O (C00001, H2O)
- Oxygen (C00007, O2)
- CO2 (C00011, CO2)
- L-Tyrosine (C00082, C9H11NO3)
- [Reduced NADPH---hemoprotein reductase] (C03024)
- [Oxidized NADPH---hemoprotein reductase] (C03161)
- (E)-4-Hydroxyphenylacetaldoxime (C04350, C8H9NO2)

Substrate-product pairs
- L-Tyrosine / (E)-4-Hydroxyphenylacetaldoxime (RC02295)

Pathways
- Glucosinolate biosynthesis (map00966)
- Biosynthesis of secondary metabolites (map01110)
- 2-Oxocarboxylic acid metabolism (map01210)

Enzymes
- tyrosine N-monooxygenase (EC 1.14.14.36)

Orthologs
- tyrosine N-monooxygenase (CYP79A1, K13027)

Comment
- three-step reaction (see R00730+R04460+R07190, similar to R09578, R09579+R09580+R09581)

Cross-references
- RHEA: 32314
